Compound: HCO3-
KEGG compound C00288
Also called: Hydrogencarbonate; Bicarbonate; Hydrogen carbonate; Acid carbonate

Properties:
  Formula: HCO3
  Exact mass: 60.9926
  Mol weight: 61.02

Reactions:
  ATP + Ammonia + HCO3- <=> ADP + Carbamoyl phosphate + H2O (R00150, EC 2.7.2.2)
  ATP + Pyruvate + HCO3- <=> ADP + Orthophosphate + Oxaloacetate (R00344, EC 6.4.1.1)
  2 ATP + L-Glutamine + HCO3- + H2O <=> 2 ADP + Orthophosphate + L-Glutamate + Carbamoyl phosphate (R00575, EC 6.3.5.5)
  ATP + Acetyl-CoA + HCO3- <=> ADP + Orthophosphate + Malonyl-CoA (R00742, EC 6.4.1.2)
  ATP + Urea + HCO3- <=> ADP + Orthophosphate + Urea-1-carboxylate (R00774, EC 6.3.4.6)
  ATP + Propanoyl-CoA + HCO3- <=> ADP + Orthophosphate + (S)-Methylmalonyl-CoA (R01859, EC 6.4.1.3)
  ATP + Geranoyl-CoA + HCO3- <=> ADP + Orthophosphate + 3-(4-Methylpent-3-en-1-yl)pent-2-enedioyl-CoA (R03494, EC 6.4.1.5)
  Cyanate + H+ + HCO3- <=> CO2 + Carbamate (R03546, EC 4.2.1.104)
  ATP + 3-Methylcrotonyl-CoA + HCO3- <=> ADP + Orthophosphate + 3-Methylglutaconyl-CoA (R04138, EC 6.4.1.4)
  ATP + Holo-[carboxylase] + HCO3- <=> ADP + Orthophosphate + Carboxybiotin-carboxyl-carrier protein (R04385, EC 6.3.4.14)
  2 ATP + Acetophenone + HCO3- + H2O + H+ <=> 2 ADP + 2 Orthophosphate + 3-Oxo-3-phenylpropanoate (R05453, EC 6.4.1.8)
  Acetone + HCO3- + 2 ATP + 3 H2O <=> Acetoacetate + 2 AMP + 4 Orthophosphate (R05735, EC 6.4.1.6)
  ATP + Aminoimidazole ribotide + HCO3- <=> ADP + Orthophosphate + 5-Carboxyamino-1-(5-phospho-D-ribosyl)imidazole (R07404, EC 6.3.4.18)
  2 ATP + HCO3- + Ammonia <=> 2 ADP + Orthophosphate + Carbamoyl phosphate (R07641, EC 6.3.5.5)
  ATP + 2-Oxoglutarate + HCO3- <=> ADP + Orthophosphate + Oxalosuccinate (R08201, EC 6.4.1.7)
  ATP + HCO3- + Butanoyl-CoA + H+ <=> ADP + Orthophosphate + (2S)-Ethylmalonyl-CoA (R08924, EC 6.4.1.3)
  Pyrrole-2-carboxylate + H2O <=> Pyrrole + HCO3- (R09795, EC 4.1.1.93)
  Cyanate + HCO3- + H+ <=> Ammonia + 2 CO2 (R10079, EC 4.2.1.104)
  HCO3- + H+ <=> CO2 + H2O (R10092, EC 4.2.1.1)
  2-Hydroxyethylphosphonate + Oxygen <=> Methylphosphonate + HCO3- (R10191, EC 1.13.11.73)
  L-Threonine + ATP + HCO3- + H+ <=> L-Threonylcarbamoyladenylate + Diphosphate + H2O (R10463, EC 2.7.7.87)
  S-Adenosyl-L-methionine + 3-[(1-Carboxyvinyl)oxy]benzoate + H2O <=> 6-Amino-6-deoxyfutalosine + L-Methionine + HCO3- (R10667, EC 2.5.1.120)
  ATP + HCO3- <=> ADP + Carboxyphosphate (R10948, EC 6.3.5.5)
  Deamino-NAD+ + HCO3- <=> AMP + Pyridinium-3,5-biscarboxylic acid mononucleotide (R12017, EC 2.5.1.143)
  Ammonia + HCO3- <=> Carbamate + H2O (R12185, EC 2.7.2.2, 3.5.1.5)
  3 ATP + NADPH + 3 CO2 + HCO3- + NADH + 4 Reduced ferredoxin + Hydroquinone + 6 H+ <=> 3 ADP + NADP+ + Oxaloacetate + 3 Orthophosphate + NAD+ + 4 Oxidized ferredoxin + Quinone + H2O (R13206)
  5 ATP + 6 NADPH + 3 HCO3- + Quinone + 6 H+ <=> 3 ADP + 2 AMP + 6 NADP+ + Pyruvate + 3 Orthophosphate + 2 Diphosphate + Hydroquinone + H2O (R13209)
  4 ATP + 5 NADPH + 2 HCO3- + CoA + NAD+ + 4 H+ <=> 2 ADP + 2 AMP + 5 NADP+ + Acetyl-CoA + 2 Orthophosphate + 2 Diphosphate + NADH + H2O (R13211)
  3 ATP + NADPH + 3 CO2 + HCO3- + 2 NADH + 4 Reduced ferredoxin + 7 H+ <=> 3 ADP + NADP+ + Oxaloacetate + 3 Orthophosphate + 2 NAD+ + 4 Oxidized ferredoxin + H2O (R13222)
  ATP + Very-long-chain acyl-CoA + HCO3- <=> ADP + Orthophosphate + Very-long-chain alpha-carboxyacyl-CoA (R13256, EC 6.4.1.-)
  Urea + 2 H2O <=> HCO3- + 2 Ammonia (R13420, EC 3.5.1.5)

Pathways:
  Arginine biosynthesis (map00220)
  Purine metabolism (map00230)
  Carbon fixation pathways in prokaryotes (map00720)
  Atrazine degradation (map00791)
  Nitrogen metabolism (map00910)
  Metabolic pathways (map01100)
  Microbial metabolism in diverse environments (map01120)
  ABC transporters (map02010)
  cAMP signaling pathway (map04024)
  Meiosis - yeast (map04113)
  Proximal tubule bicarbonate reclamation (map04964)
  Collecting duct acid secretion (map04966)
  Salivary secretion (map04970)
  Gastric acid secretion (map04971)
  Pancreatic secretion (map04972)
  Bile secretion (map04976)
  Mineral absorption (map04978)

Comment:
  Dihydrogen carbonate (conjugate acid)

Cross-references:
  CAS: 71-52-3
  PubChem: 3583
  PDB-CCD: BCT[PDBj]
